Text mining of the figure suggests these Homo sapiens genes: IGF1R, FGFR3, EGFR, SSTR5, PTEN, BRAF, GSK3B, MTOR, BAX, ATM, DAXX, ATRX, VHL, MGMT

Caption: Upstream and downstream signaling in the mTOR pathway.
Paper: The pivotal role of mammalian target of rapamycin inhibition in the treatment of patients with neuroendocrine tumors. Alexandria T. Phan, et al. Cancer Med. 2016 Oct;5(10):2953-2964. PMC5083749, Figure 1
Pathway figure: Upstream and downstream signaling in the mTOR pathway
